SPE1 (SGD:S000001667)
Organism: Saccharomyces cerevisiae S288C
Type: Gene Ontology causal activity model

Annotated activities:
- SPE1 acts in putrescine biosynthetic process [mutant phenotype: PMID 7929015]
- SPE1 has ornithine decarboxylase activity [direct assay: PMID 2681188]
Other statements:
- SPE1 (located in cytoplasm) [high throughput direct assay: PMID 14562095]